Caption: Proposed reaction pathway to prepare the selenophene 14.
Paper: Recent Advances in the Synthesis of Selenophenes and Their Derivatives. Paola S. Hellwig, et al. Molecules. 2020 Dec;25(24):5907. PMC7764687, S13
Pathway figure: Proposed reaction pathway to prepare the selenophene 14
